Caption: Fatty acid synthesis (FAS) pathway in S. cerevisiae and engineering strategies of the central carbon metabolism for increasing fatty acid production. The solid arrows and dashed arrows represent single catalytic steps and multiple catalytic steps, respectively. The arrows in blue represent the heterologous pathway that was introduced into yeast. G6P, glucose-6-phosphate; F6P, fructose-6-phosphate; DHAP, dihydroxyacetone phosphate; G3P, glyceraldehyde-3-phosphate; VLCFA, very-long-chain fatty acid; Pgi, phosphoglucose isomerase; Zwf, d-glucose-6-phosphate dehydrogenase; Gnd, phosphogluconate dehydrogenase; Gpd, glycerol-3-phosphate dehydrogenase; GAPN, glyceraldehyde-3-phosphate dehydrogenase; Pdc, pyruvate decarboxylase; Pdh, pyruvate dehydrogenase; A-Ald, acetylating acetaldehyde dehydrogenase; Pfl, pyruvate-formate lyase; Adh, alcohol dehydrogenase; Ald, acetaldehyde dehydrogenase; Acs, acetyl-CoA synthetase; ACL, ATP citrate lyase; Acc, acetyl-coenzyme A carboxylase; TE, thioesterase; Elo1/2/3, fatty acid elongase; Faa1/4, fatty acyl-CoA synthetases; AT, acetyl transferase; MPT, malonyl/palmitoyl transferase; KS, ketoacyl synthase; KR, ketoacyl reductase; CH, dehydratase; ER, enoyl reductase.
Paper: Engineering Saccharomyces cerevisiae cells for production of fatty acid-derived biofuels and chemicals. Yating Hu, et al. Open Biol. 2019 May;9(5):190049. PMC6544985, F1
Pathway figure: Fatty acid synthesis (FAS) pathway in S
